Disease: Ehlers-Danlos syndrome periodontal type
KEGG disease H02240
Category: Congenital malformation

Ehlers-Danlos syndrome periodontal type (EDSPD) is an autosomal-dominant disorder characterized by early-onset periodontitis leading to premature loss of teeth, joint hypermobility, and mild skin findings. EDSPD is caused by mutations in C1R and C1S, which encode subcomponents C1r and C1s of complement.

Genes
* (EDSPD1) C1R (complement C1r)
* (EDSPD2) C1S (complement C1s)

Pathways
* Complement and coagulation cascades (hsa04610)

Networks
* Complement cascade (nt06513)

Parent group
* Ehlers-Danlos syndrome

Subgroups
* Ehlers-Danlos syndrome type VIII

Classification
* Human diseases in ICD-11 classification > 20 Developmental anomalies > Multiple developmental anomalies or syndromes > LD28  Syndromes with connective tissue involvement as a major feature
* Pathway-based classification of diseases > Immune system > nt06513  Complement cascade

Cross-references
* ICD-11: LD28.1Y
* MeSH: C562626
* OMIM: 130080 617174

References
* Cikla U et al. Fatal Ruptured Blood Blister-like Aneurysm of Middle Cerebral Artery Associated with Ehlers-Danlos Syndrome Type VIII (Periodontitis Type). J Neurol Surg Rep 75:e210-3 (2014) doi:10.1055/s-0034-1387185
* Kapferer-Seebacher I et al. Periodontal Ehlers-Danlos Syndrome Is Caused by Mutations in C1R and C1S, which Encode Subcomponents C1r and C1s of Complement. Am J Hum Genet 99:1005-1014 (2016) PMID:27745832 [C1R C1S]
